Pathway: L-methionine biosynthesis via de novo pathway
Organism: Rickettsia prowazekii (strain Madrid E)

Class: Amino-acid biosynthesis

Sub-pathway: L-homoserine from L-aspartate
Step 1 of 3: Aspartokinase, gene lysC (RP753), UniProt Q9ZCI7, EC 2.7.2.4
  L-aspartate + ATP = 4-phospho-L-aspartate + ADP [RHEA:23776]
Step 2 of 3: Aspartate-semialdehyde dehydrogenase, gene asd (RP316), UniProt Q9ZDL2, EC 1.2.1.11
  L-aspartate 4-semialdehyde + phosphate + NADP(+) = 4-phospho-L-aspartate + NADPH + H(+) [RHEA:24284]
  Evidence for the pathway: by sequence model
